Organism: Mus musculus
Source: PhosphoSitePlus regulatory sites

Modified sites with a known effect (2):
- S117 phosphorylation: ARLARDKsQEKTETS | function: molecular association, regulation | protein binding: mGluR5 (disrupted) | PMID 36973011
- S216 phosphorylation: EQWKRQFsICRDEND | function: molecular association, regulation | protein binding: mGluR5 (disrupted); GluR5 (disrupted) | PMID 26670047; 36973011

Protein: Homer2 (homer scaffolding protein 2)
Protein type: Actin-binding; Adaptor/scaffold
UniProt: Q9QWW1
